MNXR187205: reaction in the MetaNetX namespace

Reaction: 2 H(+) + 2 Reduced-ferredoxins + O2 + 1-(9Z,12Z-octadecadienoyl)-2-(7Z,10Z,13Z-hexadecatrienoyl)-3-beta-D-galactosyl-sn-glycerol = 2 Oxidized-ferredoxins + 1-(9Z,12Z,15Z)-octadecatrienoyl-2-(7Z,10Z,13Z)-hexadecatrienoyl-3-O-(beta-D-galactosyl)-sn-glycerol + 2 H2O
Mass and charge balanced.

The same reaction in each source database:
- ModelSEED rxn46993: O2 + 2 H+ + 1-(9Z,12Z-octadecadienoyl)-2-(7Z,10Z,13Z-hexadecatrienoyl)-3-O-beta-D-galactosyl-sn-glycerol + 2 Reduced-ferredoxins = 2 H2O + 1-(9Z,12Z,15Z-octadecatrienoyl)-2-(7Z,10Z,13Z-hexadecatrienoyl)-3-O-beta-D-galactosyl-sn-glycerol + 2 Oxidized-ferredoxins
